Reaction: H2O + 2ABz-Arg-Pro-Gly-Ala-Ser-Pro-Npa-Arg <-> Ser-Pro-Npa-Arg + 2ABz-Arg-Pro-Gly-Ala (SABIO-RK)
MetaNetX Reaction: MNXR172359

Mus musculus: meprin A (EC 3.4.24.18).
  - 2ABz-Arg-Pro-Gly-Ala-Ser-Pro-Npa-Arg + H2O => Ser-Pro-Npa-Arg + 2ABz-Arg-Pro-Gly-Ala; rate law Michaelis-Menten; pH 8.7; Km(2ABz-Arg-Pro-Gly-Ala-Ser-Pro-Npa-Arg) 0.00138 M, concentration(unknown compound) 1.6e-08 M, kcat/Km(2ABz-Arg-Pro-Gly-Ala-Ser-Pro-Npa-Arg) 6.92e+04 M^-1 s^-1, kcat 98.5 s^-1
Also curated for: Mus musculus EC 3.4.24.18 meprin A (PMID 1883833).